MRGBP (chromosome 20 open reading frame 20)
Signalling relations curated in SPIKE. Organism: Homo sapiens.

- Member of: NuA4 (complex)
- Interacts with: KAT5 (Y2H) [PMID 17145710]; EAF1 (Y2H) [PMID 17145710]; YEATS4 (Y2H) [PMID 17145710]; RUVBL2 (Y2H) [PMID 17145710]; RSL1D1 (Y2H) [PMID 17145710]; EPC2 (Y2H) [PMID 17145710]; TRRAP (Y2H) [PMID 17145710]; RUVBL1 (Y2H) [PMID 17145710]; ING3 (Y2H) [PMID 17145710]; EP400 (Y2H) [PMID 17145710]; ING1 (Y2H) [PMID 17145710]; ACTL6A (Y2H) [PMID 17145710]; MORF4L1 (Y2H) [PMID 17145710]; EPC1 (Y2H) [PMID 17145710]; DMAP1 (Y2H) [PMID 17145710]; MORF4L2 (Y2H) [PMID 17145710]; VPS72 (Y2H) [PMID 17145710]